MNXR168225: 23S rRNA (cytidine(2498)-2'-O)-methyltransferase

Reaction: cytidine(2498) in 23S rRNA + S-adenosyl-L-methionine = 2'-O-methylcytidine(2498) in 23S rRNA + S-adenosyl-L-homocysteine
Not balanced or not checked.
EC numbers: 2.1.1.186 (23S rRNA (cytidine(2498)-2'-O)-methyltransferase)

The same reaction in each source database:
- Rhea 42788: cytidine(2498) in 23S rRNA + S-adenosyl-L-methionine = 2'-O-methylcytidine(2498) in 23S rRNA + S-adenosyl-L-homocysteine + H(+)
